Organism: Homo sapiens
Source: CollecTRI2
Regulator class: transcription cofactor
Content: signed links from curated resources and from text mining of abstracts (ExTRI2); counts in brackets are statements of an increase or a decrease

Activated targets (31):
- ACADS (acyl-CoA dehydrogenase short chain): ExTRI2; PMID 37454871
- APOD (apolipoprotein D): ExTRI2; PMID 20493910
- AVP (arginine vasopressin): ExTRI2; PMID 29128567
- BMAL1 (basic helix-loop-helix ARNT like 1): ExTRI2 (2 up, 0 down); PMID 18332112, 35771993, 19578763
- CASP9 (caspase 9): ExTRI2; PMID 23396972
- CDK2 (cyclin dependent kinase 2): ExTRI2 (3 up, 0 down); PMID 34737140
- CTNNB1 (catenin beta 1): ExTRI2 (2 up, 0 down); PMID 26506240
- CXCL10 (C-X-C motif chemokine ligand 10): ExTRI2; PMID 30231487
- GADD45A (growth arrest and DNA damage inducible alpha): ExTRI2; PMID 29228625
- HPSE (heparanase): ExTRI2; PMID 29511351
- IFNB1 (interferon beta 1): ExTRI2 (2 up, 0 down); PMID 31513772, 36044969
- IL10 (interleukin 10): ExTRI2; PMID 30231487
- IL12B (interleukin 12B): ExTRI2; PMID 22345668
- IL1B (interleukin 1 beta): ExTRI2 (2 up, 0 down); PMID 22345668, 38016613
- IL21 (interleukin 21): ExTRI2; PMID 36447054
- IL6 (interleukin 6): ExTRI2 (4 up, 0 down); PMID 32302342, 22345668, 38016613, 36649749
- LIMD1 (LIM domain containing 1): ExTRI2 (3 up, 0 down); PMID 32239804
- LMO4 (LIM domain only 4): ExTRI2; PMID 36347834
- MYC (MYC proto-oncogene, bHLH transcription factor): ExTRI2 (2 up, 0 down); PMID 19029303, 33040326
- NEIL1 (nei like DNA glycosylase 1): ExTRI2; PMID 22902625
- ODC1 (ornithine decarboxylase 1): ExTRI2 (2 up, 0 down); PMID 19578763
- POU5F1 (POU class 5 homeobox 1): ExTRI2 (2 up, 0 down); PMID 21235343
- SOX8 (SRY-box transcription factor 8): ExTRI2; PMID 34815802
- SOX9 (SRY-box transcription factor 9): ExTRI2; PMID 34815802
- SPP1 (secreted phosphoprotein 1): ExTRI2; PMID 15972688
- TDO2 (tryptophan 2,3-dioxygenase): ExTRI2; PMID 19632204
- TNF (tumor necrosis factor): ExTRI2 (3 up, 0 down); PMID 22345668, 38016613, 36649749
- TRA2B (transformer 2 beta homolog): ExTRI2; PMID 31311954
- VIP (vasoactive intestinal peptide): ExTRI2; PMID 29128567
- XIST (X inactive specific transcript): ExTRI2; PMID 20833368
- ZBTB7A (zinc finger and BTB domain containing 7A): ExTRI2; PMID 35798238

Repressed targets (8):
- AKT1 (AKT serine/threonine kinase 1): ExTRI2 (0 up, 2 down); PMID 32659719
- BAX (BCL2 associated X, apoptosis regulator): ExTRI2 (1 up, 1 down); PMID 15096513
- COL11A2 (collagen type XI alpha 2 chain): ExTRI2; PMID 36709168
- MCM10 (minichromosome maintenance 10 replication initiation factor): ExTRI2; PMID 36347834
- NTRK2 (neurotrophic receptor tyrosine kinase 2): ExTRI2; PMID 31469911
- TP73 (tumor protein p73): ExTRI2; PMID 15096513
- TRAF3 (TNF receptor associated factor 3): ExTRI2 (0 up, 3 down); PMID 36752613
- YAP1 (Yes1 associated transcriptional regulator): ExTRI2 (0 up, 3 down); PMID 30312683, 15096513

Targets with no sign in the literature, given a positive sign by the database's default rules (26):
- ASPH (aspartate beta-hydroxylase): ExTRI2; PMID 26039991
- BACE1 (beta-secretase 1): ExTRI2; PMID 34585626
- BCL2L1 (BCL2 like 1): ExTRI2; PMID 20101230
- BTRC (beta-transducin repeat containing E3 ubiquitin protein ligase): ExTRI2; PMID 11850407
- CAMK2D (calcium/calmodulin dependent protein kinase II delta): ExTRI2; PMID 26039991
- CCL2 (C-C motif chemokine ligand 2): ExTRI2; PMID 37915048
- COMT (catechol-O-methyltransferase): ExTRI2; PMID 35690140
- DIS3L2 (DIS3 like 3'-5' exoribonuclease 2): ExTRI2; PMID 31331910
- DNMT3A (DNA methyltransferase 3 alpha): ExTRI2; PMID 33504840
- H19 (H19 imprinted maternally expressed transcript): ExTRI2; PMID 23811339
- HNF4A (hepatocyte nuclear factor 4 alpha): ExTRI2; PMID 32216806
- INS (insulin): ExTRI2; PMID 27699280, 9712832
- KITLG (KIT ligand): ExTRI2; PMID 11850407
- KLF2 (KLF transcription factor 2): ExTRI2; PMID 15835916
- MALT1 (MALT1 paracaspase): ExTRI2; PMID 37686120
- MBP (myelin basic protein): ExTRI2; PMID 18480411
- NF1 (neurofibromin 1): ExTRI2; PMID 35130920
- POLDIP3 (DNA polymerase delta interacting protein 3): ExTRI2; PMID 25378556
- RAC1 (Rac family small GTPase 1): ExTRI2; PMID 31331910
- SHH (sonic hedgehog signaling molecule): ExTRI2; PMID 19477957, 24214579
- SLC29A1 (solute carrier family 29 member 1 (Augustine blood group)): ExTRI2; PMID 34327872
- SMN2 (survival of motor neuron 2, centromeric): ExTRI2; PMID 22325991
- TOP2B (DNA topoisomerase II beta): ExTRI2; PMID 20554522
- TTN (titin): ExTRI2; PMID 26039991
- USP8 (ubiquitin specific peptidase 8): ExTRI2; PMID 37332045
- WT1 (WT1 transcription factor): ExTRI2; PMID 16924231

Regulator: HNRNPU (heterogeneous nuclear ribonucleoprotein U)
